FMP25 (SGD:S000004067)
Organism: Saccharomyces cerevisiae S288C
Type: Gene Ontology causal activity model

Annotated activities:
- FMP25 has no recorded molecular function [GO_REF:0000015]
- FMP25 acts in mitochondrial respiratory chain complex III assembly [PMID 21168530]
Other statements:
- FMP25 (located in mitochondrial inner membrane) [PMID 21168530]
- FMP25 (located in mitochondrion) [PMID 14576278]